GNAI2: innate immunity interactions
Curated in InnateDB. Organism: Homo sapiens.

GNAI2 physically interacts with GPSM2 (physical interaction). anti tag coimmunoprecipitation, kidney cell line, PMID 12748287; pull down, PMID 8973305; two hybrid, PMID 8973305
GNAI2 physically interacts with TTC1 (physical interaction). anti tag coimmunoprecipitation, kidney cell line, PMID 12748287
IL8 interacts with GNAI2 (physical association). anti bait coimmunoprecipitation, neutrophil, PMID 8662698
MDFI interacts with GNAI2 (physical association). pull down, T cell, embryonic kidney cell line, PMID 16189514; affinity chromatography technology, PMID 16189514
RNF2 interacts with GNAI2 (physical association). coimmunoprecipitation, epithelial cell, prostate gland, PMID 24457600; affinity chromatography technology, PMID 24457600